Curated chemical-gene interactions, Comparative Toxicogenomics Database
Organism: Bos taurus

The compound results in increased expression of mRNA:
- NOS3 (PMID 17449545)

The compound results in increased expression of protein:
- NOS3 (PMID 17449545)

Interactions in context:
- acetovanillone inhibits the reaction [the compound results in increased expression of NOS3 mRNA] (PMID 17449545)
- acetovanillone inhibits the reaction [the compound results in increased expression of NOS3 protein] (PMID 17449545)

Effects on cell and tissue processes:
- 1H-(1,2,4)oxadiazolo(4,3-a)quinoxalin-1-one inhibits the reaction [the compound inhibits the reaction [15-Hydroxy-11 alpha,9 alpha-(epoxymethano)prosta-5,13-dienoic Acid results in decreased vasodilation]], in Coronary Vessels (PMID 25576686)
- the compound inhibits the reaction [15-Hydroxy-11 alpha,9 alpha-(epoxymethano)prosta-5,13-dienoic Acid results in decreased vasodilation], in Coronary Vessels (PMID 25576686)

Compound: Nitroglycerin (MeSH D005996)
